pathway: Retinol metabolism

ModelSEED model template for archaea, version 6. Each reaction is followed by the functional roles that bring it into a model.

O2 + beta-Carotene => 2 Retinal (rxn00025; conditional)
H2O + NAD + Retinal <=> NADH + 2 H+ + Tretin M (rxn01529; conditional)
H+ + UDPglucuronate + Tretin M <=> UDP + Retinoyl glucuronide (rxn02078; conditional)
Bathorhodopsin <=> Lumirhodopsin (rxn03415; gapfilling)
Lumirhodopsin <=> Metarhodopsin (rxn04144; gapfilling)
NAD + 9-cis-Retinol <=> NADH + H+ + 9-cis-Retinal (rxn11893; conditional)
H2O + O2 + 9-cis-Retinal => H2O2 + H+ + 9-cis-Retinoic acid (rxn11895; conditional)
NADP + 9-cis-Retinol <=> NADPH + H+ + 9-cis-Retinal (rxn11894; gapfilling)
H2O + NAD + 9-cis-Retinal <=> NADH + 2 H+ + 9-cis-Retinoic acid (rxn11896; conditional)
NAD + Retinol <=> NADH + H+ + Retinal (rxn01530; conditional)
H2O + O2 + Retinal => H2O2 + H+ + Tretin M (rxn01531; conditional)
NADPH + O2 + H+ + Tretin M => H2O + NADP + all-trans-18-Hydroxyretinoic acid (rxn11900; conditional)
Palmitoyl-CoA + Retinol => CoA + Retinol palmitate (rxn01701; conditional)
H2O + Retinol palmitate <=> H+ + Palmitate + Retinol (rxn01702; conditional)
Retinol + Acyl-CoA => CoA + H+ + Retinyl ester (rxn06160; conditional)
NADH + H+ + 11-cis-Retinal <=> NAD + 11-cis-Retinol (rxn02183; gapfilling)
NADP + 11-cis-Retinol <=> NADPH + H+ + 11-cis-Retinal (rxn11891; gapfilling)
H2O + 11-cis-Retinyl palmitate <=> H+ + Palmitate + 11-cis-Retinol (rxn02184; conditional)
Palmitoyl-CoA + 11-cis-Retinol => CoA + 11-cis-Retinyl palmitate (rxn11892; conditional)
NADP + Retinol <=> NADPH + H+ + Retinal (rxn11890; gapfilling)
11-cis-Retinol + Palmitoylphosphatidylcholine <=> 11-cis-Retinyl palmitate + 3-Lysolecithin (rxn11899; conditional)
NADPH + O2 + H+ + Tretin M => H2O + NADP + all-trans-5,6-Epoxyretinoic acid (rxn11901; conditional)
NADPH + O2 + H+ + Tretin M => H2O + NADP + all-trans-4-Hydroxyretinoic acid (rxn11902; conditional)